iLF82_1304: Glycerolipid Metabolism
Organism: Escherichia coli LF82
1 reaction and 3 genes.

1. Glycerol dehydratase, EC 4.2.1.30
   Glycerol → 3-Hydroxypropanal + H2O  (cytosol)
   Genes: LF82_333 and LF82_332 and LF82_334

Genes: LF82_333, LF82_332, LF82_334